MNXR95635: Cysteine synthase Selenide

Reaction: hydrogenselenide + O-acetyl-L-serine = acetate + S-Sulfo-L-cysteine
Not balanced or not checked.
Compounds:
- hydrogenselenide (MNXM1368697; chebi:29317), HSe, charge -1, SMILES [H][Se-]
- O-acetyl-L-serine (MNXM418; chebi:58340), C5H9NO4, charge 0, SMILES CC(=O)OC[C@H]([NH3+])C(=O)[O-]
- acetate (MNXM26; chebi:30089), C2H3O2, charge -1, SMILES CC(=O)[O-]
- S-Sulfo-L-cysteine (MNXM732925; biggM:scys__L)

The same reaction in each source database:
- BiGG AHSERL3 (Cysteine synthase Selenide): Acetate + S-Sulfo-L-cysteine = O-Acetyl-L-serine + Selenide
